indole-3-acetate inactivation II

Organisms with evidence: Populus trichocarpa, Populus tremula x Populus tremuloides
Source: PlantCyc 17.0

Identifier: PWY-1962
Pathway class: Indole-3-acetate Inactivation
Expected taxonomic range: Magnoliopsida
References: PMID 12232425

Summary:
The plant hormone indole-3-acetic acid (IAA) can be degraded (inactivated) via either decarboxylative or non-decarboxylative oxidation. Decarboxylative oxidation involves plant peroxidase. The pathway and role of decarboxylative oxidation in IAA metabolism in higher plants are not clear. Studies in various plants on non-decarboxylative oxidation suggest it is the major catabolic route of IAA. Different plant species however employs different initial steps in non-decarboxylative oxidation. Maize readily oxidizes free IAA whereas hybrid aspen oxidizes aspartic acid-conjugated IAA (IAA-asp). Arabidopsis, on the other hand, oxidizes both free IAA and IAA-asp. These representative pathways are curated separately in the Metacyc database. The degradation pathway in hybrid aspen as depicted here is based solely on in-vivo shoot feeding experiments [PMID 12232425]. No enzyme or gene information is currently available. The end product in the pathway, 2-oxindole-3-acetic acid, may be subjected to further hydroxylation. The position of the hydroxyl group is not identified.

Reaction steps:
1. (indol-3-yl)acetate + L-aspartate + ATP => H+ + (indol-3-yl)acetyl-L-aspartate + AMP + pyrophosphate (EC 6.3; RXN-2946)
   enzyme: indole-3-acetyl-aspartate synthetase [Arabidopsis thaliana], encoded by AT1G28130; evidence: PMID 15659623. Note: By conjugating amino acids to the potent phytohormone, indole-3-acetic acid (IAA), this enzyme helps to reduce the level of free auxin available in cells. GH3.17 can use a wide variety of amino acids as substrates in vitro, but the exact reactions catalyzed by this enzyme in vivo remain unknown.
   enzyme: indole-3-acetyl-aspartate synthetase [Arabidopsis thaliana], encoded by AT2G23170; evidence: PMID 15659623. Note: By conjugating amino acids to the potent phytohormone, indole-3-acetic acid (IAA), this enzyme helps to reduce the level of free auxin available in cells. GH3.2 can use a wide variety of amino acids as substrates and it can also act on indole-3-butyric acid in vitro, but the exact reactions catalyzed by this enzyme in vivo remain unknown.
   enzyme: indole-3-acetyl-aspartate synthetase [Arabidopsis thaliana], encoded by AT4G27260; evidence: PMID 15659623. Note: By conjugating amino acids to the potent phytohormone, indole-3-acetic acid (IAA), this enzyme helps to reduce the level of free auxin available in cells. GH3.5 can use a wide variety of amino acids as substrates and it can also act on indole-3-butyric acid in vitro, but the exact reactions catalyzed by this enzyme in vivo remain unknown.
   enzyme: indole-3-acetyl-aspartate synthetase [Arabidopsis thaliana], encoded by AT5G54510; evidence: PMID 15659623. Note: By conjugating amino acids to the potent phytohormone, indole-3-acetic acid (IAA), this enzyme helps to reduce the level of free auxin available in cells. GH3.6 can use a wide variety of amino acids as substrates and it can also act on indole-3-butyric acid in vitro, but the exact reactions catalyzed by this enzyme in vivo remain unknown.
   enzyme: indole-3-acetyl-aspatate synthetase [Arabidopsis thaliana], encoded by AT1G59500; evidence: PMID 15659623. Note: By conjugating amino acids to the potent phytohormone, indole-3-acetic acid (IAA), this enzyme helps to reduce the level of free auxin available in cells. GH3.4 can use a wide variety of amino acids as substrates and it can also act on indole-3-butyric acid in vitro, but the exact reactions catalyzed by this enzyme in vivo remain unknown.
   enzyme: indole-3-acetyl-asparate synthetase [Arabidopsis thaliana], encoded by AT4G37390; evidence: PMID 15659623. Note: By conjugating amino acids to the potent phytohormone, indole-3-acetic acid (IAA), this enzyme helps to reduce the level of free auxin available in cells. GH3.2 can use a wide variety of amino acids as substrates and it can also act on indole-3-butyric acid in vitro, but the exact reactions catalyzed by this enzyme in vivo remain unknown.
2. (indol-3-yl)acetyl-L-aspartate => (2-oxindol-3-yl)acetyl-L-aspartate (RXN-3184)
   no enzyme is linked to this step in the database
3. (2-oxindol-3-yl)acetyl-L-aspartate + H2O => 2-oxoindole-3-acetate + L-aspartate (RXN-3185)
   no enzyme is linked to this step in the database
4. (indol-3-yl)acetate + H2O + an oxidized electron carrier => 2-oxoindole-3-acetate + a reduced two electron carrier (RXN-3181)
   enzyme: indole-3-acetic acid oxidase [Zea mays], gene not recorded

Genes (6): AT1G28130, AT2G23170, AT4G27260, AT5G54510, AT1G59500, AT4G37390
